Organism: Bos taurus
Type: enzyme
EC: 4.4.1.1
General function: Amino acid transport and metabolism
Specific function: Catalyzes the last step in the trans-sulfuration pathway from methionine to cysteine. Has broad substrate specificity. Converts cystathionine to cysteine, ammonia and 2-oxobutanoate. Converts two cysteine molecules to lanthionine and hydrogen sulfide. Can also accept homocysteine as substrate. Specificity depends on the levels of the endogenous substrates. Generates the endogenous signaling molecule hydrogen sulfide (H2S), and so contributes to the regulation of blood pressure. Acts as a cysteine-protein sulfhydrase by mediating sulfhydration of target proteins: sulfhydration consists of converting -SH groups into -SSH on specific cysteine residues of target proteins such as GAPDH, PTPN1 and NF-kappa-B subunit RELA, thereby regulating their function (By similarity).

Reactions
Selenocystathionine + Water => Selenocysteine + Ammonia + 2-Ketobutyric acid
L-Cysteine + Water => Hydrogen sulfide + Pyruvic acid + Ammonia
L-Cystathionine + Water => L-Cysteine + 2-Ketobutyric acid + Ammonia
L-Cystathionine + Water => L-Cysteine + 2-Ketobutyric acid

Associated metabolites
2-Ketobutyric acid; L-Cystathionine; L-Cysteine; Pyridoxal 5'-phosphate

Pathways
Amino-acid biosynthesis; Cysteine Metabolism (SMP0087189); Glycine and Serine Metabolism (SMP0087245); Homocysteine Degradation (SMP0087201); L-cysteine biosynthesis; L-cysteine from L-homocysteine and L-serine: step 2/2; Methionine Metabolism (SMP0087249); Selenoamino Acid Metabolism (SMP0087161)

Protein: Cystathionine gamma-lyase (gene CTH, UniProt Q58DW2, BMDBP00818)